Category: Neuropeptide Y receptors
Organism: Homo sapiens
Source: HGNC, mainclass

Members (5):
- NPY1R, NPY2R, NPY4R, NPY5R, NPY6R